A KEGG ortholog group

Pathways:
  Malaria (map05144)

The ortholog described above: erythrocyte-binding antigen 140
KEGG ortholog K13848
Symbol: EBA140

References:
  Thompson JK et al. A novel ligand from Plasmodium falciparum that binds to a sialic acid-containing receptor on the surface of human erythrocytes. Mol Microbiol 41:47-58 (2001) doi:10.1046/j.1365-2958.2001.02484.x
